Pathway figure: Model of RNF43-regulated p53 cell cycling pathway
Paper: Association of RNF43 with cell cycle proteins involved in p53 pathway. Haiyang Xie, et al. Int J Clin Exp Pathol. 2015;8(11):14995-15000. PMC4713620, F2
Text mining of the figure suggests these Homo sapiens genes: RNF43, MDM2, CCND1

Caption: Model of RNF43-regulated p53 cell cycling pathway. The arrow indicates positive regulation, and perpendicular lines indicate negative regulation.
